melibiose degradation locus of Thermus thermophilus (PUL0039)

Experimentally studied polysaccharide utilization locus (dbCAN-PUL).
Substrate: melibiose
Direction: degradation
Organism: Thermus thermophilus
Genome: AF135399.1, 770-5022
Loci: aidB-agaT-galT
Evidence: enzyme activity assay, Southern Blot
PMID: 10741834
CAZyme families: GH36
Paper: The structure of the alpha-galactosidase gene loci in Thermus brockianus ITI360 and Thermus thermophilus TH125. 10741834, Extremophiles. 2000 Feb;4(1):23-33. doi: 10.1007/s007920050004.

The Thermus thermophilus TH125 alpha-galactosidase gene, agaT, and flanking sequences were cloned in Escherichia coli and sequenced as well as flanking sequences of the previously cloned agaT from Thermus brockianus ITI360. Different structures of putative alpha-galactosidase operons in the two Thermus strains were revealed. Downstream of and overlapping with the alpha-galactosidase genes of both strains, a gene was identified that is similar to the galactose-1-phosphate uridylyltransferase gene (galT) of E. coli and Streptomyces lividans. Upstream of the agaT of T. brockianus ITI360, four open reading frames were observed. The deduced translation products displayed similarity to components of bacterial binding protein-dependent transport systems and a beta-galactosidase. No galactoside utilization genes were identified upstream of agaT in T. thermophilus TH125. The inactivation of the alpha-galactosidase genes of both strains by insertional mutagenesis led to an inability to use melibiose or galactose as a single carbohydrate source. An attempt was made to isolate a gene encoding the enzyme responsible for para-nitrophenyl-(pNP-) beta-galactoside hydrolyzing activity in T. thermophilus TH125. A gene designated bglT was cloned and expressed in E. coli. The inactivation of the bglT gene led to 55% reduction of the pNP-beta-galactoside hydrolyzing activity in the mutant strain in comparison to the wild type.

Genes in order:

AidB, 771-2114 (+): AidB
agaT, 2559-3989 (+): CAZyme, GH36
galT, 3973-5022 (+): galactose-1-phosphate uridylyltransferase